Pathway: nitrobenzene degradation
Organism: Comamonas testosteroni (Pseudomonas testosteroni)

Class: Xenobiotic degradation

Member: Chloronitrobenzene nitroreductase, gene cnbA, UniProt Q5XW77, EC 1.7.1.16
  N-phenylhydroxylamine + 2 NADP(+) + H2O = nitrobenzene + 2 NADPH + 2 H(+) [RHEA:52884] PMID:16517619
  Cofactors: FMN
  Function: Involved in the biodegradation of chlorinated nitroaromatic compounds. Catalyzes the reduction of 4-chloronitrobenzene to yield 1-hydroxylamino-4-chlorobenzene. Probably also able to catalyze the two-electron reduction of nitrobenzene (NB) to produce a nitrosobenzene (NOB) intermediate, which is immediately reduced to hydroxylaminobenzene (HAB) by a second two-electron transfer.
  Evidence for the pathway: curator inference (PMID:16517619)
Member: 2-aminophenol 1,6-dioxygenase subunit alpha, gene cnbCa, UniProt Q6J1Z5
  Function: Component of the 2-aminophenol 1,6-dioxygenase (APD) complex that catalyzes the ring fission of 2-aminophenol to produce 2-aminomuconic semialdehyde. CnbCa may have a role in the stability of the complex. The complex is also active on other substrates such as 2-amino-5-chlorophenol (68% activity), protocatechuate (33% activity) and catechol (5% activity). Both 2-aminophenol and 2-amino-5-cholorophenol are likely native substrates for this dioxygenase which is involved in the reductive degradation pathway of both nitrobenzene (NB) and 4-chloronitrobenzene (4-CNB), allowing C.testosteroni strain CNB-1 to grow on these compounds as sole source of carbon, nitrogen, and energy.
  Evidence for the pathway: experimental (PMID:16517619, PMID:17526790)
Member: 2-aminophenol 1,6-dioxygenase subunit beta, gene cnbCb, UniProt Q6J1Z6, EC 1.13.11.74, 1.13.11.76
  2-aminophenol + O2 = 2-aminomuconate 6-semialdehyde [RHEA:26305] PMID:15580337
  2-amino-5-chlorophenol + O2 = 2-amino-5-chloromuconate 6-semialdehyde [RHEA:37543] PMID:15580337
  Cofactors: Fe(2+)
  Regulation: Complete loss of activity in the presence of Ni(2+), Co(2+), Cd(2+), Zn(2+) and hydrogen peroxide, however activity with hydrogen peroxide partially restored upon addition of excess ascorbate. Partially inhibited by Fe(2+), Mg(2+), Ca(2+), Mn(2+), Cu(2+) and also by EDTA, at 2 mM concentration. Total activity inhibited in the presence of catechol or 4-nitrocatechol but completely restored after removal of catechol and addition of 2 mM Fe(2+) and 5 mM ascorbate.
  Evidence for the pathway: experimental (PMID:16517619, PMID:17526790)
Member: 2-amino-5-chloromuconic acid deaminase, gene cnbH, UniProt Q38M35, EC 3.5.99.5
  (2Z,4E)-2-aminomuconate + H2O = (3E)-2-oxohex-3-enedioate + NH4(+) [RHEA:20996] PMID:16517619
  Evidence for the pathway: curator inference (PMID:16517619)
Member: 2-amino-5-chloromuconate deaminase, gene cnbZ, UniProt Q09KQ6, EC 3.5.99.11
  (2Z,4E)-2-aminomuconate + H2O = (2Z,4E)-2-hydroxyhexa-2,4-dienedioate + NH4(+) [RHEA:49460] PMID:16517619, PMID:17259310
  Regulation: Cysteine residue modifying agents such as p-chloromercuribenzoate and the SH-binding metals Zn(2+), Ni(2+) and Cu(2+) completely inhibit deaminase activity, whereas Ca(2+), Mg(2+) and the histidine residue-modifying agent diethyl pyrocarbonate inhibit the activity by 23 to 50%.
  Evidence for the pathway: experimental (PMID:16517619)
